# C1b-C8x:*-*:C1c+C5a-C8x+C8y; C1b-C8x:*-*:C1c+C5a-C8x+C8y; C1b-C8y:*-C8y:C5a+C5a-C5a+C8y; C1c-C8x:O1a-*:C1b+C1b-C8x+C8x; C5a-C8y:*-*:C1b+C1b+O5a-C8x+C8y+O1a; C5a-C8y:O5a+*-*+C8y:C1b+C1b-C1b+C8x
KEGG reaction class RC02458 (atom-type changes at the reaction centre, the different atoms and the matched atoms)

Substrate-product pairs
* C-9 Reduced nonaketamide / Nonaketamide monocyclic intermediate

Reactions
* C-9 Reduced nonaketamide <=> Nonaketamide monocyclic intermediate + 2 H2O (R09187)

Pathways
* Tetracycline biosynthesis (rn00253)
* Biosynthesis of type II polyketide backbone (rn01056)
* Metabolic pathways (rn01100)
* Biosynthesis of secondary metabolites (rn01110)

Orthologs
* bifunctional cyclase/aromatase [EC:4.2.1.-] (K14249)
